Organism: Meyerozyma guilliermondii (strain ATCC 6260 / CBS 566 / DSM 6381 / JCM 1539 / NBRC 10279 / NRRL Y-324) (Yeast) (Candida guilliermondii)

Sub-pathway: L-methionine from S-methyl-5-thio-alpha-D-ribose 1-phosphate
Step 1 of 6: Methylthioribose-1-phosphate isomerase, gene MRI1, UniProt A5DNT0, EC 5.3.1.23
  5-(methylsulfanyl)-alpha-D-ribose 1-phosphate = 5-(methylsulfanyl)-D-ribulose 1-phosphate [RHEA:19989]
  Location: Cytoplasm. Nucleus
  Function: Catalyzes the interconversion of methylthioribose-1-phosphate (MTR-1-P) into methylthioribulose-1-phosphate (MTRu-1-P).
  Evidence for the pathway: by sequence model
Step 2 of 6: Methylthioribulose-1-phosphate dehydratase, gene MDE1, UniProt A5DHV9, EC 4.2.1.109
  5-(methylsulfanyl)-D-ribulose 1-phosphate = 5-methylsulfanyl-2,3-dioxopentyl phosphate + H2O [RHEA:15549]
  Cofactors: Zn(2+)
  Location: Cytoplasm
  Evidence for the pathway: by sequence model
Step 3 of 6: Enolase-phosphatase E1, gene UTR4, UniProt A5DIR2, EC 3.1.3.77
  5-methylsulfanyl-2,3-dioxopentyl phosphate + H2O = 1,2-dihydroxy-5-(methylsulfanyl)pent-1-en-3-one + phosphate [RHEA:21700]
  Cofactors: Mg(2+)
  Location: Cytoplasm. Nucleus
  Evidence for the pathway: by sequence model
Step 4 of 6: Enolase-phosphatase E1, gene UTR4, UniProt A5DIR2, EC 3.1.3.77
  5-methylsulfanyl-2,3-dioxopentyl phosphate + H2O = 1,2-dihydroxy-5-(methylsulfanyl)pent-1-en-3-one + phosphate [RHEA:21700]
  Cofactors: Mg(2+)
  Location: Cytoplasm. Nucleus
  Evidence for the pathway: by sequence model

Pathway: L-methionine biosynthesis via salvage pathway (amino-acid biosynthesis) in Meyerozyma guilliermondii (strain ATCC 6260 / CBS 566 / DSM 6381 / JCM 1539 / NBRC 10279 / NRRL Y-324) (Yeast) (Candida guilliermondii).
